Automatic matches of the figure's words to Homo sapiens gene names (unchecked): SLC1A5, FABP5, CD36, ACY1, KDSR, GNPAT, AGPS, GPR132, GNAQ, GSK3B, APP, BACE1, BAD

Caption: Schematic articulation of the core metabolic and signaling pathways in neurons, highlighting links between glycerophospholipid and sphingolipid classes of lipid species identified in the current study to be associated with the severity of AD pathology in the brain. Nutrient transporters (SLC5A7, SLC1A5, CD36, FATPs) present both at the BBB as well as the neuronal cell membrane mediate the uptake of amino acids, long chain fatty acids, and vitamin precursors into neurons necessary for the de novo synthesis of glycerophospholipid and SM lipid species [,]. The “metabolic pathway” section of the diagram represents the core metabolic pathways involved in the synthesis and recycling of glycerophospholipid and sphingolipid species. The “signaling pathway” section connects these lipid species to the core representative signaling cascades implicated in mediating multiple aspects of AD pathology in the brain, such as formation of neuritic plaques, neurofibrillary tangles, and AD-like brain atrophy. In a condition-dependent manner, incoming free fatty acids are incorporated into glycerolipids or ceramides in the endoplasmic reticulum. Similarly, LCFAs are processed in peroxisomal organelles to generate ether lipids. Coupling with the Kennedy pathway, glycerolipids and ether lipids are converted to either aa or ae PC species []. PCs are metabolized by the phospholipase or SML enzymes to recycle back phosphatidic acid or DAG or to generate SM, respectively. These lipid species are critical in the formation of lipid rafts, which represent essential structural and functional domains for maintaining neuronal function []. In AD, remodeling of lipid rafts, especially with enhanced activity of SMLs, results in an increased ceramide to SM ratio, which facilitates Aβ production by posttranslational stabilization of BACE1 enzyme. This leads to further generation of oligomeric Aβ due to a feed forward regulatory loop between Aβ and the SML enzymes []. Similarly, PC with saturated and unsaturated long-chain fatty acyl groups positively influence activity of the Ƴ-secretase enzyme by modulating cell membrane thickness and the lipid microenvironment of the enzyme []. Meanwhile, generation of lysophosphatidylcholine from membrane PC by both cytosolic PLA2G4A in Land’s cycle [] as well as the secretory soluble PLA2G2A can lead to dysregulation of intracellular calcium signaling in a G-protein receptor (GPR132, G2A) coupled manner. Dysregulated Ca2+ signaling can result in enhanced activity of CAMKII, which, in coordination with the ceramide–PP2A–GSK3β pathway, results in tau hyperphosphorylation, leading to the generation of PHF and enhanced neurofibrillary tangle formation []. Furthermore, altered ceramide signaling by down-regulation of AKT kinase activity via PP2A can trigger neuronal apoptosis by augmenting activity of the pro-apoptotic proteins, BAD and BIMEL. aa, diacyl; Aβ, amyloid-β; AD, Alzheimer disease; ae, acyl-alkyl; AKT, protein kinase B; BACE1, β-secretase; BAD, BCL2 associated agonist of cell death; BBB, blood-brain barrier; BIMEL, BCL2 interacting mediator of cell death-extra long; CAMKII, calmodulin kinase; CD36, CD36 molecule; DAG, diacylglycerol; ECF, extracellular fluid; ER, endoplasmic reticulum FATP, fatty acid transport protein; LCFA, long-chain fatty acid; LysoPC, lysophosphatidylcholine; PC, phosphatidylcholine; PHF, paired helical filaments; PLA2G2A, phospholipase A2 group IIA; PLA2G4A, phospholipase A2 Group IVA; PP2A, protein phosphatase; SLC1A5, solute carrier family 1 member 5; SLC5A7, solute carrier family 5 member 7; SM, sphingomyelin; SML, sphingomyelinase.
Paper: Brain and blood metabolite signatures of pathology and progression in Alzheimer disease: A targeted metabolomics study. Vijay R. Varma, et al. PLoS Med. 2018 Jan;15(1):e1002482. PMC5784884, Fig 5
Pathway figure: Brain and blood metabolite signatures of pathology and progression in Alzheimer disease: A targeted metabolomics study
